PHLPP1: pathway-derived functional interactions
Reactome functional interaction network. Organism: Homo sapiens.

PHLPP1 acts on [catalysis] AKT1.